Autophagy during viral infection — a double-edged sword
Autophagy during viral infection — a double-edged sword. Younho Choi, et al. Nat Rev Microbiol. 2018;16(6):341-354. PMC6907743, F1

In host cells, various pattern-recognition receptors (PRRs) recognize viral pathogen-associated molecular patterns (PAMPs), which leads to the activation of transcription factors and the induction of the interferon (IFN) response. Endosomal Toll-like receptors (TLRs) recognize viral nucleic acids and recruit the adaptor proteins TIR domain-containing adaptor molecule 1 (TRIF) and myeloid differentiation primary response protein MYD88, relaying signals to the nuclear factor-κB (NF-κB) and mitogen-associated protein kinase (MAPK) pathways. Binding to MYD88 or TRIF causes Beclin 1 to dissociate from the B cell lymphoma-2 (BCL-2) inhibitory complex, resulting in the induction of autophagy. TRIF is targeted by selective autophagy by the tripartite motif-containing protein 32 (TRIM32)–TAX1-binding protein 1 (TAX1BP1) complex for degradation. JUN N-terminal kinase (JNK) phosphorylates BCL-2 to initiate Beclin 1-mediated autophagy. During RNA virus infection, retinoic acid-inducible gene I (RIG-I) senses double-stranded (ds)RNA and signals through mitochondrial antiviral-signalling protein (MAVS) to activate interferon regulatory factor 3 (IRF3), leading to the production of IFN. To suppress RIG-I signalling, the autophagy protein 5 (ATG5)–ATG12 complex disrupts the interaction between RIG-I and MAVS. Interferon-induced, dsRNA-activated protein kinase (PKR) phosphorylates eukaryotic translation initiation factor 2 subunit 1 (eIF2α) to induce autophagy. During DNA virus infection, the DNA sensor cyclic GMP–AMP (cGAMP) synthase (cGAS) produces the secondary messenger cGAMP, which activates stimulator of interferon genes protein (STING), IRF3 and IFN expression. Furthermore, cGAS competes with Rubicon for Beclin 1 binding, thus triggering autophagy. Beclin 1 also suppresses cGAMP production and activates ULK1 to phosphorylate STING for its degradation. ATG9 inhibits the aggregation of STING on Golgi apparatus-derived compartments to suppress the DNA sensing. STING undergoes desumoylation and chaperone-mediated autophagy (CMA)-mediated degradation. Finally, extracellular IFN is recognized by the interferon receptor (IFNAR) and activates JAK–STAT (Janus kinase–signal transducer and activator of transcription) signalling. JAK1 and non-receptor tyrosine-protein kinase TYK2 phosphorylate insulin receptor substrate 1 (IRS1) and IRS2, leading to the activation of the PI3K–AKT–mTOR (phosphoinositide 3-kinase–AKT–mechanistic target of rapamycin) pathway and forkhead box 3 transcription factor (FOXO3) as well as the expression of autophagy-related genes. ISGs, interferon-stimulated genes; MDA5, interferon-induced helicase C domain-containing protein 1; SENP2, sentrin-specific protease 2; TBK1, tank-binding kinase 1; TUFM, elongation factor Tu, mitochondrial; VPS34, vacuolar protein sorting 34.

Text mining of the figure suggests these Homo sapiens genes: TLR7, IRS1, IRS2, TLR9, MAVS, STAT1, IRF3, TBK1, MYD88, ATG12, STAT2, TUFM, TLR3, CGAS, IRF9, ULK1, TRIM32, TAX1BP1, SENP2, FOXO3, EIF2A
